microRNA: hsa-miR-6876-3p
Species: Homo sapiens
Database: miRTarBase
Content: experimentally tested microRNA to target interactions; genes are those of the organism named

Weak evidence from HITS-CLIP, PMID 19536157 (12):
SPRED3, TRAF7, PTGS1, IFNGR2, TENM1, C1orf52, MUC17, ZNF182, SAMD4A, GPAT4, HLA-B, ATOSB

Weak evidence from HITS-CLIP, PMID 23313552 (2):
SMC1A RUFY2

Weak evidence from HITS-CLIP, PMID 23824327 (7):
SMS, MYO1F, SERPINC1, PYCR3, TRPM7, ABRACL, GCC1

Weak evidence from HITS-CLIP, PMID 24906430 (2):
- RASSF4 (Ras association domain family member 4)
- HRK (harakiri, BCL2 interacting protein)

Weak evidence from PAR-CLIP, PMID 22012620 (1):
- NFIB (nuclear factor I B)

Weak evidence from PAR-CLIP, PMID 22291592 (1):
ZSCAN16

Weak evidence from PAR-CLIP, PMID 23446348 (2):
C9orf40, H1-0

Weak evidence from PAR-CLIP, PMID 23592263 (4):
- ACTB (actin beta)
- HSP90AB1 (heat shock protein 90 alpha family class B member 1)
- KIFC2 (kinesin family member C2)
- PODXL (podocalyxin like)

Weak evidence from PAR-CLIP, PMID 26701625 (5):
BSN, NFIC, SMCR8, PHB2, PTPA

Weak evidence from PAR-CLIP, PMID 27292025 (3):
KIAA1755, WASF2, CDK2AP1
